Purine and Pyrimidine Biosynthesis in Shigella boydii Sb227
Subsystem of iSBO_1134, a genome-scale metabolic model of Shigella boydii Sb227. It holds 26 reactions and 22 genes.

reaction | equation | compartment | EC | gene rule | PMID
AIRC3: Phosphoribosylaminoimidazole carboxylase (mutase rxn) | 5-amino-1-(5-phospho-D-ribosyl)imidazole-4-carboxylate <=> 5-phosphoribosyl-5-carboxyaminoimidazole | cytosol | 5.4.99.18 | purE [SBO_0420] | -
ASPCT: Aspartate carbamoyltransferase | L-Aspartate + Carbamoyl phosphate => N-Carbamoyl-L-aspartate + H+ + Phosphate | cytosol | 2.1.3.2 | (pyrI [SBO_4202] and pyrB [SBO_4201]) or pyrB [SBO_4201] | -
DHORTS: Dihydroorotase | (S)-Dihydroorotate + H2O <=> N-Carbamoyl-L-aspartate + H+ | cytosol | 3.5.2.3 | pyrC [SBO_2002] | -
CTPS2: CTP synthase (glutamine) | ATP + L-Glutamine + H2O + UTP => ADP + CTP + L-Glutamate + 2 H+ + Phosphate | cytosol | 6.3.4.2 | pyrG [SBO_2661] | -
DHORD2: Dihydoorotic acid dehydrogenase (quinone8) | (S)-Dihydroorotate + Ubiquinone-8 => Orotate + Ubiquinol-8 | cytosol | - | pyrD [SBO_2286] | -
ORPT: Orotate phosphoribosyltransferase | Orotidine 5'-phosphate + Diphosphate <=> Orotate + 5-Phospho-alpha-D-ribose 1-diphosphate | cytosol | 2.4.2.10 | pyrE [SBO_3644] | -
GLUPRT: Glutamine phosphoribosyldiphosphate amidotransferase | L-Glutamine + H2O + 5-Phospho-alpha-D-ribose 1-diphosphate => L-Glutamate + Diphosphate + 5-Phospho-beta-D-ribosylamine | cytosol | 2.4.2.14 | purF [SBO_2349] | -
PRAGSr: Phosphoribosylglycinamide synthase | ATP + Glycine + 5-Phospho-beta-D-ribosylamine <=> ADP + N1-(5-Phospho-D-ribosyl)glycinamide + H+ + Phosphate | cytosol | 6.3.4.13 | purD [SBO_4026] | -
GARFT: Phosphoribosylglycinamide formyltransferase | 10-Formyltetrahydrofolate + N1-(5-Phospho-D-ribosyl)glycinamide <=> N2-Formyl-N1-(5-phospho-D-ribosyl)glycinamide + H+ + 5,6,7,8-Tetrahydrofolate | cytosol | 2.1.2.2 | purN [SBO_2521] | -
PRFGS: Phosphoribosylformylglycinamidine synthase | ATP + N2-Formyl-N1-(5-phospho-D-ribosyl)glycinamide + L-Glutamine + H2O => ADP + 2-(Formamido)-N1-(5-phospho-D-ribosyl)acetamidine + L-Glutamate + H+ + Phosphate | cytosol | 6.3.5.3 | purL [SBO_2585] | -
PRAIS: Phosphoribosylaminoimidazole synthase | ATP + 2-(Formamido)-N1-(5-phospho-D-ribosyl)acetamidine => ADP + 5-amino-1-(5-phospho-D-ribosyl)imidazole + 2 H+ + Phosphate | cytosol | 6.3.3.1 | purM [SBO_2520] | -
AIRC2: Phosphoribosylaminoimidazole carboxylase | 5-amino-1-(5-phospho-D-ribosyl)imidazole + ATP + Bicarbonate => 5-phosphoribosyl-5-carboxyaminoimidazole + ADP + H+ + Phosphate | cytosol | 6.3.4.18 | purK [SBO_0421] | -
AICART: Phosphoribosylaminoimidazolecarboxamide formyltransferase | 10-Formyltetrahydrofolate + 5-Amino-1-(5-Phospho-D-ribosyl)imidazole-4-carboxamide <=> 5-Formamido-1-(5-phospho-D-ribosyl)imidazole-4-carboxamide + 5,6,7,8-Tetrahydrofolate | cytosol | 2.1.2.3 | purH [SBO_4027] | -
IMPC: IMP cyclohydrolase | H2O + IMP <=> 5-Formamido-1-(5-phospho-D-ribosyl)imidazole-4-carboxamide | cytosol | 2.1.2.3, 3.5.4.10 | purH [SBO_4027] | -
GART: GAR transformylase-T | ATP + Formate + N1-(5-Phospho-D-ribosyl)glycinamide => ADP + N2-Formyl-N1-(5-phospho-D-ribosyl)glycinamide + H+ + Phosphate | cytosol | 2.1.2.- | purT [SBO_1157] | -
DHORD5: Dihydroorotic acid (menaquinone-8) | (S)-Dihydroorotate + Menaquinone 8 => Menaquinol 8 + Orotate | cytosol | - | pyrD [SBO_2286] | -
OMPDC: Orotidine-5'-phosphate decarboxylase | H+ + Orotidine 5'-phosphate => CO2 + UMP | cytosol | 4.1.1.23 | pyrF [SBO_1783] | -
PRASCSi_copy1: Phosphoribosylaminoimidazolesuccinocarboxamide synthase | 5-amino-1-(5-phospho-D-ribosyl)imidazole-4-carboxylate + L-Aspartate + ATP => (S)-2-[5-Amino-1-(5-phospho-D-ribosyl)imidazole-4-carboxamido]succinate + ADP + H+ + Phosphate | cytosol | 6.3.2.6 | purC [SBO_2493] | -
ADSL2r: Adenylosuccinate lyase | (S)-2-[5-Amino-1-(5-phospho-D-ribosyl)imidazole-4-carboxamido]succinate <=> 5-Amino-1-(5-Phospho-D-ribosyl)imidazole-4-carboxamide + Fumarate | cytosol | 4.3.2.2 | purB [SBO_1908] | -
ADSL1r: Adenylsuccinate lyase | N6-(1,2-Dicarboxyethyl)-AMP <=> AMP + Fumarate | cytosol | 4.3.2.2 | purB [SBO_1908] | -
DHORDfum: Fumarate dependent DHORD | (S)-Dihydroorotate + Fumarate => Orotate + Succinate | cytosol | 1.3.98.1 | - | -
PRASCSi_copy2: Phosphoribosylaminoimidazolesuccinocarboxamide synthase | 5-amino-1-(5-phospho-D-ribosyl)imidazole-4-carboxylate + L-Aspartate + ATP <=> (S)-2-[5-Amino-1-(5-phospho-D-ribosyl)imidazole-4-carboxamido]succinate + ADP + H+ + Phosphate | cytosol | 6.3.2.6 | purC [SBO_2493] | -
ADSS: Adenylosuccinate synthase | L-Aspartate + GTP + IMP => N6-(1,2-Dicarboxyethyl)-AMP + GDP + 2 H+ + Phosphate | cytosol | 6.3.4.4 | purA [SBO_4279] | -
GMPR: GMP reductase | GMP + 2 H+ + NADPH => IMP + NADP+ + Ammonium | cytosol | 1.7.1.7 | guaC [SBO_0092] | -
IMPD: IMP dehydrogenase | H2O + IMP + NAD+ => H+ + NADH + Xanthosine 5'-phosphate | cytosol | 1.1.1.205 | guaB [SBO_2532] | -
GMPS2: GMP synthase | ATP + L-Glutamine + H2O + Xanthosine 5'-phosphate => AMP + L-Glutamate + GMP + 2 H+ + Diphosphate | cytosol | 6.3.5.2 | guaA [SBO_2531] | -